Curated chemical-gene interactions, Comparative Toxicogenomics Database
Organism: Rattus norvegicus

The compound results in decreased activity of protein:
- Scn2a (PMID 22972919)

Compound: mu-conotoxin KIIIA, Conus kinoshitai (MeSH C502265)
